microRNA: hsa-miR-6090
Species: Homo sapiens
Database: miRTarBase
Content: experimentally tested microRNA to target interactions; genes are those of the organism named

Weak evidence from HITS-CLIP, PMID 19536157 (3):
FAM193A, NPTX2, NUP98

Weak evidence from HITS-CLIP, PMID 23313552 (3):
- ASXL2 (ASXL transcriptional regulator 2)
- C14orf119 (chromosome 14 open reading frame 119)
- FOLR1 (folate receptor alpha)

Weak evidence from HITS-CLIP, PMID 23824327 (16):
ANKFY1, EXTL3, HIVEP3, MARCHF6, NCKIPSD, NEGR1, PAQR5, PKD1, PKHD1, PRECSIT, SPI1, TIMM50, TLN1, TNS4, TTC9C, ZFAND4

Weak evidence from HITS-CLIP, PMID 24906430 (1):
- BICD2 (BICD cargo adaptor 2)

Weak evidence from HITS-CLIP, PMID 28735896 (1):
LAD1

Weak evidence from PAR-CLIP, HITS-CLIP, PMID 21572407 (1):
SEPTIN8

Weak evidence from PAR-CLIP, PMID 20371350 (5):
COL1A2, FMNL3, LINC02907, RIMBP3C, VAV2

Weak evidence from PAR-CLIP, PMID 21572407 (1):
NUCKS1

Weak evidence from PAR-CLIP, PMID 22012620 (2):
HMGA1, MBOAT2

Weak evidence from PAR-CLIP, PMID 22291592 (1):
DYRK1B

Weak evidence from PAR-CLIP, PMID 23446348 (1):
SCAF4

Weak evidence from PAR-CLIP, PMID 23592263 (20):
- AVL9 (AVL9 cell migration associated)
- BAK1 (BCL2 antagonist/killer 1)
- CD3E (CD3 epsilon subunit of T-cell receptor complex)
- EFHD2 (EF-hand domain family member D2)
- EFTUD2 (elongation factor Tu GTP binding domain containing 2)
- FAM43A (family with sequence similarity 43 member A)
- GNAI2 (G protein subunit alpha i2)
- H2AX (H2A.X variant histone)
- HDGF (heparin binding growth factor)
- IFNLR1 (interferon lambda receptor 1)
- LIMD1 (LIM domain containing 1)
- MAP3K2 (mitogen-activated protein kinase kinase kinase 2)
- NDOR1 (NADPH dependent diflavin oxidoreductase 1)
- QSOX2 (quiescin sulfhydryl oxidase 2)
- RASL10B (RAS like family 10 member B)
- RPL22 (ribosomal protein L22)
- RPRM (reprimo, TP53 dependent G2 arrest mediator homolog)
- SETD1B (SET domain containing 1B, histone lysine methyltransferase)
- TBL1XR1 (TBL1X/Y related 1)
- ZBTB7B (zinc finger and BTB domain containing 7B)

Weak evidence from PAR-CLIP, PMID 23708386 (1):
IL5RA

Weak evidence from PAR-CLIP, PMID 24398324 (2):
HOXC6 E2F6

Weak evidence from PAR-CLIP, PMID 26701625 (25):
NACC1 FKBP8 ADGRG1 SPRY4 PFN1 MAPKAPK2 ANKRD52 SMCR8 CBX6 KDM6B PTPA EEF2 KMT2D CAMTA2 C10orf95 DBNDD1 HSP90AB1 C8orf82 AP2M1 PRRC2B ELFN2 TMEM51 PYCR1 ABL1 RUSF1

Weak evidence from PAR-CLIP, PMID 27292025 (5):
- MCFD2 (multiple coagulation factor deficiency 2, ER cargo receptor complex subunit)
- GPRC5B (G protein-coupled receptor class C group 5 member B)
- HMGN2 (high mobility group nucleosomal binding domain 2)
- MNT (MAX network transcriptional repressor)
- TOR1B (torsin family 1 member B)
